D-erythro-3-Hydroxyaspartate (cpd21080) in ModelSEED biochemistry

formula C4H6NO5, charge -1, mass 149.0; SMILES [NH3+][C@@H](C(=O)[O-])[C@H](O)C(=O)[O-]; InChIKey YYLQUHNPNCGKJQ-NCGGTJAESA-M

Synonyms: (2R,3S)-2-ammonio-3-hydroxybutanedioate; (3S)-3-hydroxy-D-aspartate; erythro-3-hydroxy-D-aspartate; D-erythro-3-hydroxy-aspartic acid; D-erythro-beta-hydroxyaspartate; erythro-beta-hydroxy-D-aspartate

KEGG C19838; MetaCyc CPD-12739; ChEBI 60894

Consumed in:
- D-erythro-3-Hydroxyaspartate <=> Glycine + Glyoxalate (rxn16564, EC 4.1.3.41)
- D-erythro-3-Hydroxyaspartate <=> H2O + Iminoaspartate (rxn55198)